# References for The RDD Na+(Li+)(K+)/H+ Antiporter (RDD) Family (TC 2.A.133)

Shao, L., H. Abdel-Motaal, J. Chen, H. Chen, T. Xu, L. Meng, Z. Zhang, F. Meng, and J. Jiang. (2018). Characterization of a Functionally Unknown Arginine-Aspartate-Aspartate Family Protein From and Functional Analysis of Its Conserved Arginine/Aspartate Residues. Front Microbiol 9: 807.